Organism: Homo sapiens

Regulation collected from pathway and interaction resources:
1. Signalling regulators without a cited paper, each acts on [this gene product]: BMPR1B, TGFBR1 [PhosphoPoint]
2. Binding partners, no direction known: NUDCD2 [HINT, IntAct, Lit-BM-17; PMID 33961781, 25036637]

Intercellular roles and location: intracellular

Target: FBXO24
Identifier: O75426
Protein name: F-box only protein 24